Protein: CHKA (choline kinase alpha)
Species: Homo sapiens
Database: PhosphoSitePlus regulatory sites
Protein type: EC 2.7.1.32; EC 2.7.1.82; Kinase, other; Lipid Metabolism - glycerophospholipid
UniProt: P35790

Modified sites with a known effect (3):
- Y197 phosphorylation: RSLGPKLyGIFPQGR | domain Choline_kinase | function: molecular association, regulation; enzymatic activity, induced | process: carcinogenesis, induced; cell growth, induced; transcription, induced; translation, induced | protein binding: EGFR (induced) | note: increases CHKA protein levels | PMID 21822308
- S279 phosphorylation: KKLHKLLsYNLPLEL | domain Choline_kinase | process: carcinogenesis, induced; cell growth, induced; apoptosis, inhibited | PMID 35463311
- Y333 phosphorylation: LMLIDFEySSYNYRG | domain Choline_kinase | function: molecular association, regulation; enzymatic activity, induced | process: carcinogenesis, induced; cell growth, induced; transcription, induced; translation, induced | protein binding: EGFR (induced) | note: increases CHKA protein levels | PMID 21822308
